hsa-miR-3169
Homo sapiens, miRTarBase

Content: experimentally tested microRNA to target interactions; genes are those of the organism named

Weak evidence from HITS-CLIP, PMID 23313552 (5):
CNKSR3 HNRNPA1L2 CREM HNRNPA1 ATP9A

Weak evidence from HITS-CLIP, PMID 23706177 (1):
- CDKAL1 (CDKAL1 threonylcarbamoyladenosine tRNA methylthiotransferase)

Weak evidence from HITS-CLIP, PMID 23824327 (7):
AZI2 LDB2 PPP2R3A SLFN12L SPOP SYNGR1 XRCC2

Weak evidence from PAR-CLIP, PMID 20371350 (8):
- MTRNR2L11 (MT-RNR2 like 11 (pseudogene))
- SCML2 (Scm polycomb group protein like 2)
- PMAIP1 (phorbol-12-myristate-13-acetate-induced protein 1)
- DNAAF2 (dynein axonemal assembly factor 2)
- MTRNR2L1 (MT-RNR2 like 1 (pseudogene))
- SMG1 (SMG1 nonsense mediated mRNA decay associated PI3K related kinase)
- TMCC1 (transmembrane and coiled-coil domain family 1)
- ZNF460 (zinc finger protein 460)

Weak evidence from PAR-CLIP, PMID 21572407 (5):
- C2orf69 (chromosome 2 open reading frame 69)
- RAB5B (RAB5B, member RAS oncogene family)
- RHEBP1 (RHEB pseudogene 1)
- RRM2 (ribonucleotide reductase regulatory subunit M2)
- TCF7L2 (transcription factor 7 like 2)

Weak evidence from PAR-CLIP, PMID 22012620 (3):
FKBP5, ITFG2, TRIM71

Weak evidence from PAR-CLIP, PMID 22100165 (1):
- ZNF514 (zinc finger protein 514)

Weak evidence from PAR-CLIP, PMID 23446348 (3):
SRRT, UNG, VSIG2

Weak evidence from PAR-CLIP, PMID 23592263 (9):
ABCD2 CBX7 DR1 EFNA1 MRRF RPL22 UNK WASL ZNF740

Weak evidence from PAR-CLIP, PMID 24398324 (1):
GNG5

Weak evidence from PAR-CLIP, PMID 26701625 (3):
- JUNB (JunB proto-oncogene, AP-1 transcription factor subunit)
- RUSF1 (RUS family member 1)
- TTL (tubulin tyrosine ligase)

Weak evidence from PAR-CLIP, PMID 27292025 (4):
CDKN1A COTL1 FN3KRP NFIX
